Lipoprotein biosynthesis (diacylglyceryl transfer) in Shigella sonnei (strain Ss046)

Class: Protein modification

Member: Phosphatidylglycerol--prolipoprotein diacylglyceryl transferase, gene lgt (SSON_2985), UniProt Q3YY32, EC 2.5.1.145
  L-cysteinyl-[prolipoprotein] + a 1,2-diacyl-sn-glycero-3-phospho-(1'-sn-glycerol) = an S-1,2-diacyl-sn-glyceryl-L-cysteinyl-[prolipoprotein] + sn-glycerol 1-phosphate + H(+) [RHEA:56712]
  Location: Cell inner membrane; Multi-pass membrane protein
  Function: Catalyzes the transfer of the diacylglyceryl group from phosphatidylglycerol to the sulfhydryl group of the N-terminal cysteine of a prolipoprotein, the first step in the formation of mature lipoproteins.
  Evidence for the pathway: by sequence model
